# RNA-binding protein with serine-rich domain 1
KEGG ortholog K14325
Symbol: RNPS1

[Pathways]
Nucleocytoplasmic transport (map03013)
mRNA surveillance pathway (map03015)

[Functional classification]
KEGG Orthology (KO) > Brite Hierarchies > Protein families: genetic information processing > Messenger RNA biogenesis
Messenger RNA biogenesis > Eukaryotic type > mRNA surveillance and transport factors > Transport factors > EJC complex

[Genes in model organisms]
Homo sapiens (human): RNPS1
Mus musculus (house mouse): Rnps1
Drosophila melanogaster (fruit fly): RnpS1, CG34334
Caenorhabditis elegans (nematode): rnp-5
Arabidopsis thaliana (thale cress): SR45
Rattus norvegicus (rat): Rnps1, Rnps1l1
Danio rerio (zebrafish): rnps1
Schizosaccharomyces pombe (fission yeast): rns1
Oryza sativa japonica (Japanese rice): 4325394, 4337561

[Cross-references]
TC: 3.A.18.1

[References]
Viegas MH et al. The abundance of RNPS1, a protein component of the exon junction complex, can determine the variability in efficiency of the Nonsense Mediated Decay pathway. Nucleic Acids Res 35:4542-51 (2007) doi:10.1093/nar/gkm461
